Reaction: S-nitrosoglutathione (MNXM1093076) = nitric oxide (MNXM1107902) + glutathione (MNXM490899)
Not balanced or not checked.
Compounds:
- S-nitrosoglutathione (MNXM1093076; biggM:gsno)
- nitric oxide (MNXM1107902; chebi:16480), NO, charge 0, SMILES [N]=O
- glutathione (MNXM490899; chebi:57925), C10H16N3O6S, charge -1, SMILES [NH3+][C@@H](CCC(=O)N[C@@H](CS)C(=O)NCC(=O)[O-])C(=O)[O-]

The same reaction in each source database:
- BiGG: H+ + S-nitrosoglutathione = Reduced glutathione + Nitric oxide

Names: Glutathione nitrosylation (spontaneous)

Source identifiers: BiGG GSHN
MetaNetX MNXR157916
